carboxymethyl-chitosan
Rattus norvegicus, Comparative Toxicogenomics Database, MeSH C514968

Interactions in context:
- carboxymethyl-chitosan inhibits the reaction [titanium dioxide results in decreased expression of ACHE protein] (PMID 34874108)
- benzyloxycarbonylleucyl-leucyl-leucine aldehyde inhibits the reaction [[Curcumin binds to carboxymethyl-chitosan analog] inhibits the reaction [AGT protein modified form results in decreased degradation of TP53 protein]] (PMID 26612707)
- carboxymethyl-chitosan analog promotes the reaction [Curcumin inhibits the reaction [AGT protein modified form results in increased acetylation of TP53 protein]] (PMID 26612707)
- carboxymethyl-chitosan analog promotes the reaction [Curcumin inhibits the reaction [AGT protein modified form results in increased expression of BAX protein]] (PMID 26612707)
- carboxymethyl-chitosan analog promotes the reaction [Curcumin promotes the reaction [AGT protein modified form results in increased expression of BCL2 protein]] (PMID 26612707)
- [Curcumin binds to carboxymethyl-chitosan analog] inhibits the reaction [AGT protein modified form results in decreased degradation of TP53 protein] (PMID 26612707)
- [Curcumin binds to carboxymethyl-chitosan analog] inhibits the reaction [AGT protein modified form results in increased expression of and results in increased phosphorylation of RELA protein] (PMID 26612707)
- [Curcumin binds to carboxymethyl-chitosan analog] inhibits the reaction [AGT protein modified form results in increased expression of KIT protein] (PMID 26612707)
- [Curcumin binds to carboxymethyl-chitosan analog] inhibits the reaction [AGT protein modified form results in increased expression of PCNA protein] (PMID 26612707)
- carboxymethyl-chitosan inhibits the reaction [titanium dioxide results in decreased expression of ARC mRNA] (PMID 34874108)
- carboxymethyl-chitosan analog promotes the reaction [Curcumin results in decreased expression of BAX protein] (PMID 26612707)
- carboxymethyl-chitosan analog promotes the reaction [Curcumin results in increased expression of BCL2 protein] (PMID 26612707)
- carboxymethyl-chitosan inhibits the reaction [titanium dioxide results in increased expression of BDNF mRNA] (PMID 34874108)
- carboxymethyl-chitosan inhibits the reaction [titanium dioxide results in increased expression of CASP3 protein modified form] (PMID 34874108)
- carboxymethyl-chitosan inhibits the reaction [titanium dioxide results in increased expression of CASP8 mRNA] (PMID 34874108)
- carboxymethyl-chitosan inhibits the reaction [titanium dioxide results in increased expression of CASP8 protein] (PMID 34874108)
- carboxymethyl-chitosan inhibits the reaction [titanium dioxide results in increased expression of CASP9 mRNA] (PMID 34874108)
- carboxymethyl-chitosan inhibits the reaction [titanium dioxide results in increased expression of IL6 mRNA] (PMID 34874108)
- [Curcumin binds to carboxymethyl-chitosan analog] which results in decreased expression of KIT protein (PMID 26612707)
- carboxymethyl-chitosan analog promotes the reaction [Curcumin results in decreased expression of MYH7 mRNA] (PMID 26612707)
- carboxymethyl-chitosan analog promotes the reaction [Curcumin results in decreased expression of NPPA mRNA] (PMID 26612707)
- carboxymethyl-chitosan analog promotes the reaction [Curcumin results in decreased cleavage of PARP1 protein] (PMID 26612707)
- [Curcumin binds to carboxymethyl-chitosan analog] which results in decreased expression of PCNA protein (PMID 26612707)
- [Curcumin binds to carboxymethyl-chitosan analog] which results in decreased expression of and results in decreased phosphorylation of RELA protein (PMID 26612707)

Effects on cell and tissue processes:
- carboxymethyl-chitosan inhibits the reaction [titanium dioxide results in increased glutathione metabolic process], in Brain (PMID 34874108)
- carboxymethyl-chitosan inhibits the reaction [[titanium dioxide results in increased glutathione metabolic process] which results in decreased abundance of Glutathione], in Brain (PMID 34874108)
- carboxymethyl-chitosan inhibits the reaction [[titanium dioxide results in increased negative regulation of transferase activity] which results in decreased glutathione transferase activity], in Brain (PMID 34874108)
- carboxymethyl-chitosan inhibits the reaction [titanium dioxide results in increased lipid oxidation], in Brain (PMID 34874108)
- carboxymethyl-chitosan inhibits the reaction [[titanium dioxide results in increased lipid oxidation] which results in increased abundance of Malondialdehyde], in Brain (PMID 34874108)
- carboxymethyl-chitosan inhibits the reaction [titanium dioxide results in increased negative regulation of glutathione peroxidase activity], in Brain (PMID 34874108)
- carboxymethyl-chitosan inhibits the reaction [titanium dioxide results in increased negative regulation of transferase activity], in Brain (PMID 34874108)
- carboxymethyl-chitosan analog promotes the reaction [Curcumin results in increased positive regulation of cardiac muscle hypertrophy], in Heart (PMID 26612707)
- carboxymethyl-chitosan inhibits the reaction [titanium dioxide results in increased positive regulation of inflammatory response], in Brain (PMID 34874108)
- carboxymethyl-chitosan inhibits the reaction [titanium dioxide results in increased positive regulation of neuron apoptotic process], in Neocortex, Pyramidal Cells (PMID 34874108)
- carboxymethyl-chitosan inhibits the reaction [titanium dioxide results in increased positive regulation of neuron apoptotic process], in CA1 Region, Hippocampal, Pyramidal Cells (PMID 34874108)
- carboxymethyl-chitosan inhibits the reaction [titanium dioxide results in increased positive regulation of neuron apoptotic process], in Cerebellum, Purkinje Cells (PMID 34874108)
- carboxymethyl-chitosan inhibits the reaction [titanium dioxide results in increased serotonin metabolic process], in Brain (PMID 34874108)
- carboxymethyl-chitosan inhibits the reaction [[titanium dioxide results in increased serotonin metabolic process] which results in decreased abundance of Serotonin], in Brain (PMID 34874108)
